Relations between molecules in a Homo sapiens pathway from PathBank.
These relations were computed from reaction records, so a cited paper may support only one of the underlying steps.

AKR1C4 catalyses a step that precedes the step catalysed by AKR1D1 [PMID 18624455, 21570127].
AKR1D1 catalyses a step that precedes the step catalysed by AKR1C4 [PMID 7508385, 11158055, 12543708, 12604236, 18624455].
CYP11A1 catalyses a step that precedes the step catalysed by CYP17A1.
CYP11B1 catalyses a step that precedes the step catalysed by CYP11B2.
CYP17A1 catalyses a step that precedes the step catalysed by CYP11A1; CYP21A2 [PMID 1864962, 3038528, 3487786, 7893148, 10406467, 16541276 and 3 more]; HSD3B1 [PMID 1944309, 2243100, 2770297, 9536209, 9931027, 10406467 and 15 more].
CYP21A2 catalyses a step that precedes the step catalysed by CYP17A1, HSD11B2, HSD3B1, HSD3B2.
HSD3B1 catalyses a step that precedes the step catalysed by CYP17A1 [PMID 1714904, 1944309, 2243100, 2770297, 2843762, 8550762 and 8 more]; CYP21A2 [PMID 1496017, 1864962, 1944309, 2243100, 2770297, 3038528 and 6 more].
HSD3B2 catalyses a step that precedes the step catalysed by HSD11B2.
Each of Dihydrocortisol, 5beta-dihydroaldosterone is consumed under control of AKR1C4, AKR1D1.
Each of 3a,21-Dihydroxy-5b-pregnane-11,20-dione, 11b,21-Dihydroxy-5b-pregnane-3,20-dione, tetrahydrocortisol, Urocortisone is consumed under control of AKR1C4.
11b,17a,21-Trihydroxypreg-nenolone is consumed under control of HSD3B2.
Each of 11b-Hydroxyprogesterone, dioxygen is consumed under control of CYP21A2.
Each of 21-Deoxycortisol, electron donor is consumed under control of CYP17A1, CYP21A2.
Each of (20R,22R)-20,22-dihydroxycholesterol, 22b-Hydroxycholesterol, (20R)-17alpha,20-dihydroxycholesterol is consumed under control of CYP11A1.
20-hydroxycholesterol is consumed under control of CYP11A1, CYP17A1.
acceptor is consumed under control of CYP17A1.
Each of NAD(+), 21-hydroxypregnenolone is consumed under control of HSD3B1.
cholesterol is consumed under control of CYP11A1 [PMID 3024157, 9578606, 10888668, 11226075, 16054388, 16199348 and 2 more].
18-hydroxycorticosterone is consumed under control of CYP11B2 [PMID 1594605, 2256920, 2592361, 9177280, 9360501, 9625333 and 2 more].
pregnenolone is consumed under control of CYP17A1 [PMID 1714904, 2843762, 7893148, 8550762, 9326943, 9435441 and 14 more]; CYP21A2; HSD3B1 [PMID 1944309, 2243100, 2770297, 12832414, 16023337, 16054388].
corticosterone is consumed under control of CYP11B1, HSD11B2.
cortisone is consumed under control of AKR1D1 [PMID 25500266].
11-deoxycorticosterone is consumed under control of CYP11B1 [PMID 11196410, 16054388].
progesterone is consumed under control of AKR1D1 [PMID 18624455, 30928400]; CYP11B2; CYP17A1 [PMID 1714904, 2843762, 7893148, 8550762, 9326943, 9435441 and 12 more]; CYP21A2 [PMID 1496017, 1864962, 3038528, 3267225, 3487786, 8518786 and 7 more].
3alpha-hydroxy-5beta-pregnan-20-one is consumed under control of AKR1C4 [PMID 12604236].
17alpha-hydroxyprogesterone is consumed under control of CYP11B1; CYP21A2 [PMID 1864962, 3038528, 3487786, 16541276, 18381579, 18381580 and 1 more].
cortisol is consumed under control of AKR1D1 [PMID 21276783, 30928400]; HSD11B2 [PMID 1885595, 2889032, 7859916, 11673786, 15466942, 17515840 and 3 more]; HSD3B2.
17,21-dihydroxy-5beta-pregnane-3,11,20-trione is consumed under control of AKR1C4 [PMID 8543560]; AKR1D1.
17alpha,21-dihydroxypregnenolone is consumed under control of CYP11B1, CYP21A2, HSD3B1.
11-deoxycortisol is consumed under control of CYP11B1 [PMID 1594605, 1741400, 2022736, 2592361, 8506298, 8768848 and 8 more].
17alpha-hydroxypregnenolone is consumed under control of CYP21A2; HSD3B1 [PMID 1944309, 2243100, 2770297, 12205101, 12832414].
5alpha-pregnane-3,20-dione is consumed under control of AKR1C4 [PMID 7382504, 10998348, 12604236]; AKR1D1.
Tetrahydrocorticosterone is consumed under control of AKR1C4, HSD11B1.
Dihydrocortisol is used to produce cortisol, tetrahydrocortisol.
Each of 3a,21-Dihydroxy-5b-pregnane-11,20-dione, 11-dehydrocorticosterone is used to produce 21-Hydroxy-5b-pregnane-3,11,20-trione.
11b,17a,21-Trihydroxypreg-nenolone is used to produce cortisol.
11b,21-Dihydroxy-5b-pregnane-3,20-dione is used to produce Tetrahydrocorticosterone.
11b-Hydroxyprogesterone is used to produce acceptor, corticosterone.
21-Deoxycortisol is used to produce 11b-Hydroxyprogesterone, acceptor, cortisol, electron donor.
(20R,22R)-20,22-dihydroxycholesterol is used to produce 4-methylpentanal, pregnenolone [PMID 3024157, 9578606, 21636783].
20-hydroxycholesterol is used to produce (20R)-17alpha,20-dihydroxycholesterol, (20R,22R)-20,22-dihydroxycholesterol.
electron donor is used to produce 11-deoxycorticosterone, 11-deoxycortisol, 17alpha-hydroxypregnenolone, 17alpha-hydroxyprogesterone, 21-hydroxypregnenolone, acceptor, corticosterone, cortisol, water.
acceptor is used to produce 11b-Hydroxyprogesterone, electron donor.
dioxygen is used to produce 11-deoxycorticosterone, acceptor, water.
NAD(+) is used to produce NADH, hydron, progesterone.
cholesterol is used to produce 20-hydroxycholesterol [PMID 1525048]; 22b-Hydroxycholesterol.
18-hydroxycorticosterone is used to produce aldosterone [PMID 2256920, 2592361].
pregnenolone is used to produce 21-hydroxypregnenolone, NADH, acceptor, hydron; progesterone [PMID 16023337]; 17alpha-hydroxypregnenolone [PMID 7893148, 10406467].
corticosterone is used to produce 11-dehydrocorticosterone, 11b,21-Dihydroxy-5b-pregnane-3,20-dione; 18-hydroxycorticosterone [PMID 2256920, 2592361].
Each of cortisone, Urocortisone is used to produce 17,21-dihydroxy-5beta-pregnane-3,11,20-trione.
11-deoxycorticosterone is used to produce corticosterone [PMID 1741400, 2592361].
progesterone is used to produce 11b-Hydroxyprogesterone, 5alpha-pregnane-3,20-dione, acceptor, water; 11-deoxycorticosterone [PMID 3038528, 3487786, 16541276, 18381579, 18381580]; 17alpha-hydroxyprogesterone [PMID 7893148, 10406467].
3alpha-hydroxy-5beta-pregnan-20-one is used to produce 5alpha-pregnane-3,20-dione.
17alpha-hydroxyprogesterone is used to produce 21-Deoxycortisol, acceptor; 11-deoxycortisol [PMID 3038528, 3487786, 16541276, 18381579, 18381580].
cortisol is used to produce 11b,17a,21-Trihydroxypreg-nenolone, Dihydrocortisol; cortisone [PMID 1885595, 2889032, 7859916, 11673786, 15466942].
17,21-dihydroxy-5beta-pregnane-3,11,20-trione is used to produce Urocortisone, cortisone.
17alpha,21-dihydroxypregnenolone is used to produce 11-deoxycortisol, 11b,17a,21-Trihydroxypreg-nenolone, 17alpha-hydroxypregnenolone.
21-hydroxypregnenolone is used to produce 11-deoxycorticosterone.
tetrahydrocortisol is used to produce Dihydrocortisol.
11-deoxycortisol is used to produce cortisol [PMID 1741400, 2592361, 9536209, 15755848].
17alpha-hydroxypregnenolone is used to produce 17alpha-hydroxyprogesterone [PMID 12205101]; 17alpha,21-dihydroxypregnenolone.
5alpha-pregnane-3,20-dione is used to produce 3alpha-hydroxy-5beta-pregnan-20-one, progesterone.
22b-Hydroxycholesterol is used to produce (20R,22R)-20,22-dihydroxycholesterol.
(20R)-17alpha,20-dihydroxycholesterol is used to produce 17alpha-hydroxypregnenolone, 4-methylpentanal.
5beta-dihydroaldosterone is used to produce 3alpha,11beta,21-Trihydroxy-20-oxo-5beta-pregnan-18-al, aldosterone.
Tetrahydrocorticosterone is used to produce 11b,21-Dihydroxy-5b-pregnane-3,20-dione, 3a,21-Dihydroxy-5b-pregnane-11,20-dione.
AKR1C4 controls production of 11b,21-Dihydroxy-5b-pregnane-3,20-dione, 17,21-dihydroxy-5beta-pregnane-3,11,20-trione, 21-Hydroxy-5b-pregnane-3,11,20-trione, 3alpha,11beta,21-Trihydroxy-20-oxo-5beta-pregnan-18-al, 3alpha-hydroxy-5beta-pregnan-20-one, 5alpha-pregnane-3,20-dione, Dihydrocortisol, Tetrahydrocorticosterone, Urocortisone, tetrahydrocortisol.
AKR1D1 controls production of 17,21-dihydroxy-5beta-pregnane-3,11,20-trione, Dihydrocortisol, aldosterone, cortisol, cortisone, progesterone; 5alpha-pregnane-3,20-dione [PMID 18624455].
CYP11A1 controls production of (20R,22R)-20,22-dihydroxycholesterol [PMID 3024157, 9578606]; 17alpha-hydroxypregnenolone, 20-hydroxycholesterol, 22b-Hydroxycholesterol; pregnenolone [PMID 11226075, 16054388, 16232916, 19900470]; 4-methylpentanal [PMID 16232916].
CYP11B1 controls production of 11b,17a,21-Trihydroxypreg-nenolone, 18-hydroxycorticosterone, 21-Deoxycortisol; corticosterone [PMID 16054388]; cortisol [PMID 1741400, 2592361, 9536209, 16054388, 19900470, 22172629].
CYP11B2 controls production of 11b-Hydroxyprogesterone; aldosterone [PMID 1741400, 2256920, 2592361, 12525251, 12783697, 15731365 and 4 more].
CYP17A1 controls production of (20R)-17alpha,20-dihydroxycholesterol, 11b-Hydroxyprogesterone, acceptor, electron donor; 17alpha-hydroxyprogesterone [PMID 7893148, 10406467, 16030167, 17194026, 17386955, 21427057 and 1 more]; 17alpha-hydroxypregnenolone [PMID 7893148, 10406467, 16030167, 17194026, 17386955, 29100959].
CYP21A2 controls production of 17alpha,21-dihydroxypregnenolone, 17alpha-hydroxypregnenolone, 21-hydroxypregnenolone, acceptor, corticosterone, cortisol, water; 11-deoxycorticosterone [PMID 1864962, 3038528, 3487786, 16541276, 17194026, 18381579 and 1 more]; 11-deoxycortisol [PMID 1864962, 3038528, 3487786, 16541276, 18381579, 18381580].
HSD11B1 controls production of 3a,21-Dihydroxy-5b-pregnane-11,20-dione.
HSD11B2 controls production of cortisone [PMID 1885595, 2889032, 7859916, 11673786, 15466942, 17515840 and 2 more]; 11-dehydrocorticosterone.
HSD3B1 controls production of 11-deoxycorticosterone, 11-deoxycortisol, NADH, hydron; progesterone [PMID 1944309, 2243100, 2770297, 12832414, 16023337, 16054388]; 17alpha-hydroxyprogesterone [PMID 2243100, 12205101].
HSD3B2 controls production of 11b,17a,21-Trihydroxypreg-nenolone, cortisol.
11b-Hydroxyprogesterone reacts with electron donor.
21-Deoxycortisol reacts with acceptor, electron donor.
electron donor reacts with 17alpha-hydroxyprogesterone, dioxygen, pregnenolone, progesterone.
dioxygen reacts with progesterone.
NAD(+) reacts with pregnenolone.

Genes (11): AKR1C4, AKR1D1, CYP11A1, CYP11B1, CYP11B2, CYP17A1, CYP21A2, HSD11B1, HSD11B2, HSD3B1, HSD3B2
Small molecules (42): (20R)-17alpha,20-dihydroxycholesterol; (20R,22R)-20,22-dihydroxycholesterol; 11-dehydrocorticosterone; 11-deoxycorticosterone; 11-deoxycortisol; 11b,17a,21-Trihydroxypreg-nenolone; 11b,21-Dihydroxy-5b-pregnane-3,20-dione; 11b-Hydroxyprogesterone; 17,21-dihydroxy-5beta-pregnane-3,11,20-trione; 17alpha,21-dihydroxypregnenolone; 17alpha-hydroxypregnenolone; 17alpha-hydroxyprogesterone; 18-hydroxycorticosterone; 20-hydroxycholesterol; 21-Deoxycortisol; 21-Hydroxy-5b-pregnane-3,11,20-trione; 21-hydroxypregnenolone; 22b-Hydroxycholesterol; 3a,21-Dihydroxy-5b-pregnane-11,20-dione; 3alpha,11beta,21-Trihydroxy-20-oxo-5beta-pregnan-18-al; 3alpha-hydroxy-5beta-pregnan-20-one; 4-methylpentanal; 5alpha-pregnane-3,20-dione; 5beta-dihydroaldosterone; Dihydrocortisol; NAD(+); NADH; Tetrahydrocorticosterone; Urocortisone; acceptor; aldosterone; cholesterol; corticosterone; cortisol; cortisone; dioxygen; electron donor; hydron; pregnenolone; progesterone; tetrahydrocortisol; water

Pathway: Adrenal Hyperplasia Type 5 or Congenital Adrenal Hyperplasia Due to 17 alpha-Hydroxylase Deficiency